Pathway: L-lysine biosynthesis via DAP pathway
Organism: Rickettsia canadensis (strain McKiel)

Class: Amino-acid biosynthesis

Sub-pathway: (S)-tetrahydrodipicolinate from L-aspartate
Step 3 of 4: 4-hydroxy-tetrahydrodipicolinate synthase, gene dapA (A1E_03210), UniProt A8EYZ4, EC 4.3.3.7
  L-aspartate 4-semialdehyde + pyruvate = (2S,4S)-4-hydroxy-2,3,4,5-tetrahydrodipicolinate + H2O + H(+) [RHEA:34171]
  Location: Cytoplasm
  Function: Catalyzes the condensation of (S)-aspartate-beta-semialdehyde [(S)-ASA] and pyruvate to 4-hydroxy-tetrahydrodipicolinate (HTPA).
  Evidence for the pathway: by sequence model
Step 4 of 4: 4-hydroxy-tetrahydrodipicolinate reductase, gene dapB (A1E_00755), UniProt A8EXL6, EC 1.17.1.8
  (S)-2,3,4,5-tetrahydrodipicolinate + NAD(+) + H2O = (2S,4S)-4-hydroxy-2,3,4,5-tetrahydrodipicolinate + NADH + H(+) [RHEA:35323]
  (S)-2,3,4,5-tetrahydrodipicolinate + NADP(+) + H2O = (2S,4S)-4-hydroxy-2,3,4,5-tetrahydrodipicolinate + NADPH + H(+) [RHEA:35331]
  Location: Cytoplasm
  Function: Catalyzes the conversion of 4-hydroxy-tetrahydrodipicolinate (HTPA) to tetrahydrodipicolinate.
  Evidence for the pathway: by sequence model

Sub-pathway: LL-2,6-diaminopimelate from (S)-tetrahydrodipicolinate (succinylase route)
Step 3 of 3: Succinyl-diaminopimelate desuccinylase, gene dapE (A1E_05585), UniProt A8F095, EC 3.5.1.18
  N-succinyl-(2S,6S)-2,6-diaminopimelate + H2O = (2S,6S)-2,6-diaminopimelate + succinate [RHEA:22608]
  Cofactors: Zn(2+), Co(2+)
  Function: Catalyzes the hydrolysis of N-succinyl-L,L-diaminopimelic acid (SDAP), forming succinate and LL-2,6-diaminopimelate (DAP), an intermediate involved in the bacterial biosynthesis of lysine and meso-diaminopimelic acid, an essential component of bacterial cell walls.
  Evidence for the pathway: by sequence model

Sub-pathway: DL-2,6-diaminopimelate from LL-2,6-diaminopimelate
Step 1 of 1: Diaminopimelate epimerase, gene dapF (A1E_03280), UniProt A8EZ08, EC 5.1.1.7
  (2S,6S)-2,6-diaminopimelate = meso-2,6-diaminopimelate [RHEA:15393]
  Location: Cytoplasm
  Function: Catalyzes the stereoinversion of LL-2,6-diaminopimelate (L,L-DAP) to meso-diaminopimelate (meso-DAP), a precursor of L-lysine and an essential component of the bacterial peptidoglycan.
  Evidence for the pathway: by sequence model
